Equation: a 3beta-hydroxy-4,4-dimethylsteroid + 3 NADH + 3 O2 + 2 H(+) = a 3beta-hydroxy-4alpha-methylsteroid-4beta-carboxylate + 3 NAD(+) + 4 H2O
Left side:
- a 3beta-hydroxy-4,4-dimethylsteroid [3β-hydroxy-4,4-dimethylsteroid]: CHEBI:143563; formula C21H35OR, charge 0; SMILES *C1CCC2C3CCC4C(C)(CC[C@H](O)C4(C)C)C3CCC12C
- 3 x NADH [NADH(2−)]: CHEBI:57945; formula C21H27N7O14P2, charge -2; SMILES NC(=O)C1=CN([C@@H]2O[C@H](COP(=O)([O-])OP(=O)([O-])OC[C@H]3O[C@@H](n4cnc5c(N)ncnc54)[C@H](O)[C@@H]3O)[C@@H](O)[C@H]2O)C=CC1
- 3 x O2 [dioxygen]: CHEBI:15379; formula O2, charge 0; SMILES O=O
- 2 x H(+) [hydron]: CHEBI:15378; formula H, charge 1; SMILES [H+]
Right side:
- a 3beta-hydroxy-4alpha-methylsteroid-4beta-carboxylate [3β-hydroxy-4α-methylsteroid-4β-carboxylate]: CHEBI:143569; formula C21H32O3R, charge -1; SMILES *C1CCC2C3CCC4C(C)(CC[C@H](O)[C@]4(C)C(=O)[O-])C3CCC12C
- 3 x NAD(+) [NAD(1−)]: CHEBI:57540; formula C21H26N7O14P2, charge -1; SMILES NC(=O)c1ccc[n+]([C@@H]2O[C@H](COP(=O)([O-])OP(=O)([O-])OC[C@H]3O[C@@H](n4cnc5c(N)ncnc54)[C@H](O)[C@@H]3O)[C@@H](O)[C@H]2O)c1
- 4 x H2O [water]: CHEBI:15377; formula H2O, charge 0; SMILES O
Reaction SMILES (left to right): *C1CCC2C3CCC4C(C)(CC[C@H](O)C4(C)C)C3CCC12C.NC(=O)C1=CN([C@@H]2O[C@H](COP(=O)([O-])OP(=O)([O-])OC[C@H]3O[C@@H](N4C=NC5=C4N=CN=C5N)[C@H](O)[C@@H]3O)[C@@H](O)[C@H]2O)C=CC1.NC(=O)C1=CN([C@@H]2O[C@H](COP(=O)([O-])OP(=O)([O-])OC[C@H]3O[C@@H](N4C=NC5=C4N=CN=C5N)[C@H](O)[C@@H]3O)[C@@H](O)[C@H]2O)C=CC1.NC(=O)C1=CN([C@@H]2O[C@H](COP(=O)([O-])OP(=O)([O-])OC[C@H]3O[C@@H](N4C=NC5=C4N=CN=C5N)[C@H](O)[C@@H]3O)[C@@H](O)[C@H]2O)C=CC1.O=O.O=O.O=O.[H+].[H+]>>*C1CCC2C3CCC4C(C)(CC[C@H](O)[C@]4(C)C(=O)[O-])C3CCC12C.NC(=O)C1=CC=C[N+]([C@@H]2O[C@H](COP(=O)([O-])OP(=O)([O-])OC[C@H]3O[C@@H](N4C=NC5=C4N=CN=C5N)[C@H](O)[C@@H]3O)[C@@H](O)[C@H]2O)=C1.NC(=O)C1=CC=C[N+]([C@@H]2O[C@H](COP(=O)([O-])OP(=O)([O-])OC[C@H]3O[C@@H](N4C=NC5=C4N=CN=C5N)[C@H](O)[C@@H]3O)[C@@H](O)[C@H]2O)=C1.NC(=O)C1=CC=C[N+]([C@@H]2O[C@H](COP(=O)([O-])OP(=O)([O-])OC[C@H]3O[C@@H](N4C=NC5=C4N=CN=C5N)[C@H](O)[C@@H]3O)[C@@H](O)[C@H]2O)=C1.[H]O[H].[H]O[H].[H]O[H].[H]O[H]
Status: approved, chemically balanced.
General form of 1 reaction(s):
- 4,4-dimethyl-5alpha-cholesta-8,24-dien-3beta-ol + 3 NADH + 3 O2 + 2 H(+) = 4beta-carboxy-4alpha-methyl-5alpha-cholesta-8,24-dien-3beta-ol + 3 NAD(+) + 4 H2O (RHEA:60068)

Enzymes curated in Swiss-Prot (1 proteins, 1 organisms):
- Methylococcus capsulatus (strain ATCC 33009 / NCIMB 11132 / Bath): sdmA (Q60A55; experimental; PMID:29784781)

Literature: PMID:29784781

Enzyme classification: EC 1.14.13.246, 4beta-methylsterol monooxygenase
Cross-references: MetaCyc RXN-20105; KEGG R12360
Comment: Multi-step reaction: RHEA:60052 + RHEA:60056 + RHEA:60064
Rhea entry RHEA:60048.
